Pathway: polypeptide chain elongation
Organism: Leptothrix cholodnii (strain ATCC 51168 / LMG 8142 / SP-6) (Leptothrix discophora (strain SP-6))

Class: Protein biosynthesis

Member: Elongation factor P, gene efp (Lcho_1934), UniProt B1Y0U3
  Location: Cytoplasm
  Function: Involved in peptide bond synthesis. Stimulates efficient translation and peptide-bond synthesis on native or reconstituted 70S ribosomes in vitro. Probably functions indirectly by altering the affinity of the ribosome for aminoacyl-tRNA, thus increasing their reactivity as acceptors for peptidyl transferase.
  Evidence for the pathway: by sequence model
